Organism: Serratia proteamaculans (strain 568)

Sub-pathway: ppGpp from GTP
Step 2 of 2: Guanosine-5'-triphosphate,3'-diphosphate pyrophosphatase, gene gppA (Spro_0157), UniProt A8G827, EC 3.6.1.40
  guanosine 3'-diphosphate 5'-triphosphate + H2O = guanosine 3',5'-bis(diphosphate) + phosphate + H(+) [RHEA:13073]
  Evidence for the pathway: by sequence model

Pathway: ppGpp biosynthesis (purine metabolism) in Serratia proteamaculans (strain 568).
